Text mining of the figure suggests these Homo sapiens genes: GPI, RORC, YWHAQ, RASGRF2, PLCG1, TXK

Caption: The most differentially expressed signaling-related proteins were integrated and marked in red (up-regulated) or green (down-regulated). The blue region in the middle represented the cross-talk pathway shared by both the salt and drought responses. The calcium-bind EF-hand family protein, which acted as a Ca2+ sensor sensing Ca2+ ion concentration in the cytoplasm, and ZKT protein, which may act as a molecular adaptor that was regulated by phosphorylation and modulated the ROS pathway, were overlapping signaling proteins in the salt and drought responses. Differential signal receptors, small G protein, 14-3-3 pathway members, kinases and phosphatases were identified in the salt and drought responses, indicating differences in signal perception and transduction occurred in the early stage of the salt and drought responses. Abbreviations: GPI, glycosylphosphatidylinositol (GPI)-anchored protein; PLC2, phospholipase C; RABF2a, Ras-related protein RABF2a; RABB1c, Ras-related protein RABB1c; GRF8, 14-3-3-like protein GF14 kappa; GRF2, 14-3-3-like protein GF14 omega; CDPK21, calcium-dependent protein kinase 21; TOR, serine/threonine-protein kinase TOR; CTR, serine/threonine-protein kinase CTR, STN7, serine/threonine-protein kinase STN7; BSL1, serine/threonine-protein phosphatase BSL1; ZKT, protein containing PDZ, K-box and a TPR region.
Paper: Elucidation of Cross-Talk and Specificity of Early Response Mechanisms to Salt and PEG-Simulated Drought Stresses in Brassica napus Using Comparative Proteomic Analysis. Junling Luo, et al. PLoS One. 2015;10(10):e0138974. PMC4598015, F7
Pathway figure: Elucidation of Cross-Talk and Specificity of Early Response Mechanisms to Salt and PEG-Simulated Drought Stresses in Brassica napus Using Comparative Proteomic Analysis
